Strap (MGI:MGI:1329037)
Organism: Mus musculus
Type: Gene Ontology causal activity model

Annotated activities:
- Strap acts causally upstream of or within negative regulation of transforming growth factor beta receptor signaling pathway [direct assay: PMID 9856985]
- Strap acts causally upstream of or within negative regulation of transcription by RNA polymerase II [direct assay: PMID 9856985]
- Strap has protein binding [physical interaction: PMID 9856985]
- Strap has signaling receptor binding [direct assay: PMID 9856985]